A human signalling or metabolic network element (an asterisk marks a variant)

[Definition]
Palmitoylcarnitine(out) -- SLC25A20 -> Palmitoylcarnitine(in)

[Steps]
Step 1: Palmitoylcarnitine(out) (L-Palmitoylcarnitine) is converted or moved to Palmitoylcarnitine(in) (L-Palmitoylcarnitine) by SLC25A20.

[Metabolites]
  L-Palmitoylcarnitine (C02990)

[Genes]
  SLC25A20; solute carrier family 25 member 20 (GeneID 788)

The network described above: Transport of L-palmitoylcarnitine
KEGG network element N00814, Homo sapiens
Type: Reference

[Network maps]
  beta-Oxidation in mitochondria (nt06020)
